EC 2.3.1.97: glycylpeptide N-tetradecanoyltransferase

Other names: peptide N-myristoyltransferase; peptide N-tetradecanoyltransferase
Class: Transferases (EC 2.-.-.-) > Acyltransferases (EC 2.3.-.-) > Transferring groups other than amino-acyl groups (EC 2.3.1.-)
Reaction catalysed:
- N-terminal glycyl-[protein] + tetradecanoyl-CoA = N-tetradecanoylglycyl-[protein] + CoA + H(+)
Rhea reactions: N-terminal glycyl-[protein] + tetradecanoyl-CoA = N-tetradecanoylglycyl-[protein] + CoA + H(+) (RHEA:15521)
Comments:
- The enzyme catalyzes the transfer of myristic acid from myristoyl-CoA to the amino group of the N-terminal glycine residue in a variety of eukaryotic proteins.
- It uses an ordered Bi Bi reaction in which myristoyl-CoA binds to the enzyme prior to the binding of the peptide substrate, and CoA release precedes the release of the myristoylated peptide.
- The enzyme from yeast is profoundly affected by amino acids further from the N-terminus, and is particularly stimulated by a serine residue at position 5.

Swiss-Prot proteins (36 in 32 organisms):
- Acanthamoeba polyphaga mimivirus (APMV): MIMI_L621 (Q5UR64)
- Ajellomyces capsulatus (Darling's disease fungus) (Histoplasma capsulatum): P34763
- Amsacta moorei entomopoxvirus (AmEPV): AMV219 (Q9EMI7)
- Arabidopsis thaliana (Mouse-ear cress): NMT1 (Q9LTR9), NMT2 (Q94L32)
- Aspergillus fumigatus (strain ATCC MYA-4609 / CBS 101355 / FGSC A1100 / Af293) (Neosartorya fumigata): nmt1 (Q9UVX3)
- Aspergillus nidulans (strain FGSC A4 / ATCC 38163 / CBS 112.46 / NRRL 194 / M139) (Emericella nidulans): swoF (Q8TFN1)
- Bos taurus (Bovine): NMT1 (P31717), NMT2 (Q9N181)
- Caenorhabditis elegans: nmt-1 (P46548)
- Candida albicans (strain SC5314 / ATCC MYA-2876) (Yeast): NMT1 (P30418)
- Candida glabrata (strain ATCC 2001 / BCRC 20586 / JCM 3761 / NBRC 0622 / NRRL Y-65 / CBS 138) (Yeast) (Nakaseomyces glabratus): NMT1 (O74234)
- Cryptococcus deneoformans (strain B-3501A) (Cryptococcus neoformans var. neoformans serotype D): CNBN0070 (P0CP21)
- Cryptococcus deneoformans (strain JEC21 / ATCC MYA-565) (Cryptococcus neoformans var. neoformans serotype D): CNN00080 (P0CP20)
- Cryptococcus neoformans (Filobasidiella neoformans): P34809
- Danio rerio (Zebrafish) (Brachydanio rerio): nmt2 (A7YT82)
- Debaryomyces hansenii (strain ATCC 36239 / CBS 767 / BCRC 21394 / JCM 1990 / NBRC 0083 / IGC 2968) (Yeast) (Torulaspora hansenii): NMT1 (Q6BJF4)
- Dictyostelium discoideum (Social amoeba): nmt (Q553B6)
- Drosophila melanogaster (Fruit fly): Nmt (O61613)
- Eremothecium gossypii (strain ATCC 10895 / CBS 109.51 / FGSC 9923 / NRRL Y-1056) (Yeast) (Ashbya gossypii): NMT1 (Q75EK2)
- Gibberella zeae (strain ATCC MYA-4620 / CBS 123657 / FGSC 9075 / NRRL 31084 / PH-1) (Wheat head blight fungus) (Fusarium graminearum): NMT1 (Q4I061)
- Homo sapiens (Human): NMT1 (P30419), NMT2 (O60551)
- Kluyveromyces lactis (strain ATCC 8585 / CBS 2359 / DSM 70799 / NBRC 1267 / NRRL Y-1140 / WM37) (Yeast) (Candida sphaerica): NMT1 (Q6CMK4)
- Melanoplus sanguinipes entomopoxvirus (MsEPV): MSV072 (Q9YW20)
- Mus musculus (Mouse): Nmt1 (O70310), Nmt2 (O70311)
- Mycosarcoma maydis (Corn smut fungus) (Ustilago maydis): NMT1 (Q4PB56)
- Neurospora crassa (strain ATCC 24698 / 74-OR23-1A / CBS 708.71 / DSM 1257 / FGSC 987): gtt-1 (Q7S3C8)
- Plasmodium falciparum: NMT (Q9U419)
- Plasmodium falciparum (isolate 3D7): NMT (Q8ILW6)
- Pongo abelii (Sumatran orangutan) (Pongo pygmaeus abelii): NMT1 (Q5RAF3)
- Rattus norvegicus (Rat): Nmt1 (Q8K1Q0)
- Saccharomyces cerevisiae (strain ATCC 204508 / S288c) (Baker's yeast): NMT1 (P14743)
- Schizosaccharomyces pombe (strain 972 / ATCC 24843) (Fission yeast): nmt1 (O43010)
- Yarrowia lipolytica (strain CLIB 122 / E 150) (Yeast) (Candida lipolytica): NMT1 (Q6C7G2)
